MetaCyc pathway: 2-nitrobenzoate degradation I

9 reactions in ModelSEED biochemistry, ordered through shared intermediates.

1. rxn07541 | R07727 | 2 NADPH + 2 H+ + o-Nitrobenzoate => H2O + 2 NADP + o-Hydroxylaminobenzoate | EC 1.7.1.-
2. rxn07544 | R07730 | o-Hydroxylaminobenzoate <=> 3-Hydroxyanthranilate | EC 5.4.99.-
3. rxn01927 | 3-Hydroxyanthranilate:oxygen 3,4-oxidoreductase (decyclizing) | O2 + 3-Hydroxyanthranilate => 2-Amino-3-carboxymuconate semialdehyde | EC 1.13.11.6
4. rxn03003 | 2-Amino-3-carboxymuconate semialdehyde carboxy-lyase | H+ + 2-Amino-3-carboxymuconate semialdehyde => CO2 + 2-Aminomuconate semialdehyde | EC 4.1.1.45
5. rxn02744 | 2-Aminomuconate semialdehyde:NAD+ 6-oxidoreductase | H2O + NAD + 2-Aminomuconate semialdehyde => NADH + 2 H+ + o-Aminomuconate | EC 1.2.1.32; dG'0 -8.5 +/- 0.4 kcal/mol (eQuilibrator)
6. rxn18182 | 2-aminomuconate aminohydrolase | H2O + o-Aminomuconate => NH3 + (2Z)-5-oxohex-2-enedioate | EC 3.5.99.5; dG'0 -6.6 +/- 0.6 kcal/mol (eQuilibrator)
7. rxn18926 | 4-oxalocrotonate carboxy-lyase | H+ + (2Z)-5-oxohex-2-enedioate => CO2 + 2-keto-4-pentenoate | EC 4.1.1.77
8. rxn42805 | unnamed reaction | H2O + o-Aminomuconate => NH3 + (3E)-2-oxohex-3-enedioate | EC 3.5.99.5; dG'0 -6.6 +/- 0.6 kcal/mol (eQuilibrator)
9. rxn48231 | unnamed reaction | H+ + (3E)-2-oxohex-3-enedioate => CO2 + (2Z)-2-hydroxypenta-2,4-dienoate

Classes: 2-Nitrobenzoate Degradation; Nitrobenzoate Degradation; Nitroaromatic Compound Degradation; Aromatic Compound Degradation; Degradation/Utilization/Assimilation

Contains: 2-amino-3-carboxymuconate semialdehyde degradation to 2-hydroxypentadienoate